RBM23 (Homo sapiens): relations recorded in Comparative Toxicogenomics Database
Gene-to-gene relations here were derived automatically, often by joining two papers through a shared chemical. They need not mean that one gene acts on the other.

RBM23 is affected by (-)-epigallocatechin 3-gallate [PMID 22079256]; Arsenic Trioxide [PMID 20458559]; CGP 52608 [PMID 28238834]; FR900359 [PMID 37730182]; N(alpha)-methyl-L-tryptophan [PMID 31054353]; Vincristine [PMID 23649840]; acrylamide [PMID 32763439]; aflatoxin B1 [PMID 27153756]; atrazine [PMID 22378314]; benzene [PMID 19162166]; benzo[a]pyrene [PMID 22316170, 27901495]; benzo[a]pyrene diol epoxide I [PMID 19150397]; butanal [PMID 26079696]; diethylstilbestrol [PMID 36621641]; disodium selenite [PMID 18175754]; lithium chloride [PMID 23527032]; pentanal [PMID 26079696]; potassium chromate [PMID 22079256]; quercetin [PMID 21632981]; tris(2-butoxyethyl) phosphate [PMID 29024780]; urethane [PMID 28818685].
RBM23 is in a complex with RORA.